Proposed model for 18-5p–mediated inhibition of viral reactivation through the MAPK signal transduction pathway
EBV microRNA BART 18-5p targets MAP3K2 to facilitate persistence in vivo by inhibiting viral replication in B cells. Jin Qiu, et al. Proc Natl Acad Sci U S A. 2014 Jul 29;111(30):11157-11162. PMC4121837, F6

Proposed model for 18-5p–mediated inhibition of viral reactivation through the MAPK signal transduction pathway. Briefly, TPA triggers the PKC signaling pathway, and BCR stimulation activates the PI3K, PLC, Ras, and Rac1 pathways. Both pathways are mediated through MAP3K2 and activate downstream effector transcription factors that can activate the BZLF1 promoter (Zp), followed by BZLF1 protein expression and induction of the lytic cycle gene cascade. BART 18-5p represses MAP3K2 via binding to its 3′UTR, and thereby inhibits viral reactivation.

Automatic matches of the figure's words to Homo sapiens gene names (unchecked): BCR, RAC1, MAP3K2
